MNXR205948: reaction in the MetaNetX namespace

Reaction: PMF (MNXM01) [side 1] + Leucyl-Tryptophanyl-Arginine (MNXM1560660) [side 1] = PMF (MNXM01) [side 2] + Leucyl-Tryptophanyl-Arginine (MNXM1560660) [side 2]
Mass and charge balanced. Transport between compartments.

The same reaction in each source database:
- VMH LEUTRPARGt: h [extracellular] + Leucyl-Tryptophanyl-Arginine [extracellular] => h [cytosol] + Leucyl-Tryptophanyl-Arginine [cytosol]
